The Dystrophin (Dystrophin) Family (TC 8.A.66)
==============================================

Transporter Classification Database family. Class 8: Accessory Factors Involved in Transport; subclass 8.A: Auxiliary transport proteins. 10 transport systems.

8.A.66.1.1  Dystrophin, Dys-1, of 3,654 aas. Regulates the localization and activity of L-type Ca2+ channels and other membrane proteins (Zhan et al. 2014).
Example: Dystrophin of Caenorhabditis elegans
Protein: dys-1 (Q9TW65) - Dystrophin-1 - Caenorhabditis elegans - 1 TMS - Cell membrane / Peripheral membrane protein / Cytoplasmic side

8.A.66.1.2  Dystrophin of 3685 aas. Anchors the extracellular matrix to the cytoskeleton via F-actin. It is a component of the dystrophin-associated glycoprotein complex (DGC) which accumulates at the neuromuscular junction and at a variety of synapses in the peripheral and central nervous systems. It has a structural function in stabilizing the sarcolemma and has been implicated in signaling events, synaptic transmission and stabilization of membrane proteins (Zhan et al. 2014). DGC functions in transmembrane signaling by forming supramolecular assemblies that regulate ion channel localization and activity. These interactions are relevant to cell homeostasis, and its alterations may play a role in the etiology and pathogenesis of various disorders affecting muscle and nerve function (Leyva-Leyva et al. 2018).
Example: Dystrophin of Homo sapiens
Protein: DMD (P11532) - Dystrophin - Homo sapiens (Human) - Cell membrane / Peripheral membrane protein / Cytoplasmic side
Structures: 1DXX, 1EG3, 1EG4, 3UUN

8.A.66.1.3  α-actinin-2 (ACTN2) of 894 aas. It directly interacts with and regulates the expression of the SK2 channel (TC#1.A.1.16.1) on the cell surface (Zhang et al. 2016). It has a C-terminal calmodulin domain (TC# 8.A.82.1.1), and associates with polycystin-2 (TC# 1.A.5.2.4), regulating its channel activity (Li et al. 2005).
Example: α-actinin-2 of Homo sapiens [.]
Protein: ACTN2 (P35609) - Alpha-actinin-2 - Homo sapiens (Human) - Cytoplasm
Structures: 1H8B, 1HCI, 1QUU, 4D1E, 5A36, 5A37, 5A38, 5A4B

8.A.66.1.4  Filamin A of 2,437 aas with one N-terminal TMS. Also called FLNA, FLN, and FLN1. It helps the SK2 channel (TC# 1.A.1.16.1) insert into the cytoplasmic membrane (Zhang et al. 2016). It shares an N-terminal domain (residues 30 - 260) with other members of the Dystrophin family, but the remainder of the protein is not apparently homologous. The interaction of filamin A, a homologue of dystrophin, with the hyperpolarization-activated cyclic nucleotide-gated, HCN1 K+ channel (TC# 1.A.1.5.32), helps to localized HCN1 to specific neuronal areas, and filamin A also modulates channel activity (Gravante et al. 2004).
Example: Filamin A of Homo sapiens
Protein: FLNA (P21333) - Filamin-A - Homo sapiens (Human) - 1 TMS - Cytoplasm
Structures: 2AAV, 2BP3, 2BRQ, 2J3S, 2JF1, 2K3T, 2K7P, 2K7Q, 2MTP, 2W0P, 2WFN, 3CNK, 3HOC, 3HOP, 3HOR, 3ISW, 3RGH, 4M9P, 4P3W, 5XR1, 6D8C, 6EW1

8.A.66.1.5  Filamin-B, FLNB or FLN2, of 2602 aas; 70% identical to Filamin-A (TC# 8.A.66.1.4). Connects cell membrane constituents to the actin cytoskeleton and links actin filaments to membrane glycoproteins. Interactions with several proteins, including the SK2 channel (TC# 1.A.1.16.1) regulate their activites, influencing signal transduction (Modarres and Mofradt 2014).
Example: FLNB of Homo sapiens
Protein: FLNB (O75369) - Filamin-B - Homo sapiens (Human) - Cytoplasm
Structures: 2DI8, 2DI9, 2DIA, 2DIB, 2DIC, 2DJ4, 2DLG, 2DMB, 2DMC, 2E9I, 2E9J, 2EE6, 2EE9, 2EEA, 2EEB, 2EEC, 2EED, 2WA5, 2WA6, 2WA7, 3FER, 4B7L, 5DCP

8.A.66.1.6  Filamin-C (FLNC; Flln3) of 2725 aas. It is the muscle-specific filamin, which plays a central role in muscle cells, probably by functioning as a large actin-cross-linking protein. May be involved in reorganizing the actin cytoskeleton in response to signaling events, and may also display structural functions at the Z lines in muscle cells. Critical for normal myogenesis and for maintaining the structural integrity of the muscle fibers (Modarres and Mofradt 2014). Over 90 binding partners, including channels, receptors, intracellular signaling molecules, and transcription factors for filamins have been identified (Nakamura et al. 2011). Due to this diversity, mutations in human FLN genes result in a wide range of anomalies with moderate to lethal consequences.
Example: FLNC of Homo sapiens
Protein: FLNC (Q14315) - Filamin-C - Homo sapiens (Human) - 1 TMS - Cytoplasm
Structures: 1V05, 2D7M, 2D7N, 2D7O, 2D7P, 2D7Q, 2K9U, 2NQC, 3V8O, 4MGX

8.A.66.1.7  Dystrobrevin α of 743 aas and possibly two close TMSs near the N-terminus. May play roles in the formation and stability of synapses as well as in the clustering of nicotinic acetylcholine receptors. It may also play a role in Meniere's Disease (Lopez-Escamez et al. 2018).
Example: Dystrobrevin-alpha of Homo sapiens
Protein: DTNA (Q9Y4J8) - Dystrobrevin alpha - Homo sapiens (Human) - 1 TMS - Cytoplasm
Structures: 2E5R

8.A.66.1.8  Microtubule-actin cross-linking factor 1, MACF1, isoforms 1/2/3/5 of 7,388 aas and 2 - 4 TMSs. Two TMSs are near the N- and C-termini of the protein, but two additional peaks of hydrophobicity that may be TMSs are found internally. The protein plays a role in delivery of transport vesicles containing GPI-linked proteins from the trans-Golgi network through its interaction with Golgin-245 (p230 or GOLGA4 of 2230 aas) (Kakinuma et al. 2004). Interaction between p230 and MACF1 is associated with transport of a glycosyl phosphatidyl inositol-anchored proteins from the Golgi to the cell periphery (Kakinuma et al. 2004).
Example: MACF1 of Homo sapiens
Protein: MACF1 (Q9UPN3) - Microtubule-actin cross-linking factor 1, isoforms 1/2/3/4/5 - Homo sapiens (Human) - 2 TMS - Cytoplasm
Structures: 4Z6G, 5VE9, 5X57

8.A.66.1.9  Desmoplakin, DSP, of 2,871 aas and 0 - 2 TMSs. It is the major high molecular weight protein of desmosomes, and is involved in the organization of the desmosomal cadherin-plakoglobin complexes into discrete plasma membrane domains and in the anchoring of intermediate filaments to the desmosomes. It is an adhesin that interacts with PKC, RNA and scafold proteins as part of the cytoskeleton (Dhitavat et al. 2003).
Example: DSP of Homo sapiens
Protein: DSP (P15924) - Desmoplakin - Homo sapiens (Human) - 1 TMS - Cell junction

8.A.66.1.10  Spectrin-beta 2 of 2364 aas and 0 or possibly 1 TMS at residue 150. It facilitates the selective accumulation of GABA(A) receptors at somatodendritic synapses (Smalley et al. 2023).
Example: Spectrin-β2 of Homo sapiens
Protein: SPTBN1 (Q01082) - Spectrin beta chain, non-erythrocytic 1 - Homo sapiens (Human) - Cell membrane / Peripheral membrane protein / Cytoplasmic side